Data on one enzyme class from the literature (BRENDA) (part 7 of 8)
Reaction: ATP + H2O + 4 H+[side 1] = ADP + phosphate + 4 H+[side 2]

Kim, Y.; Konno, H.; Sugano, Y.; Hisabori, T. Redox regulation of rotation of the cyanobacterial F1-ATPase containing thiol regulation switch (2011), J. Biol. Chem., 286, 9071-9078.
Organisms: Spinacia oleracea, Thermosynechococcus vestitus
Natural substrates and products: ATP + H2O + H+/in <=> ADP + phosphate + H+/out [Thermosynechococcus vestitus]; ATP + H2O + H+/in <=> ADP + phosphate + H+/out (F1-ATPase is equipped with a special mechanism that prevents the wasteful reverse reaction, ATP hydrolysis, when there is insufficient proton motive force to drive ATP synthesis) [Spinacia oleracea]
Substrates and products: ATP + H2O + H+/in <=> ADP + phosphate + H+/out [Spinacia oleracea]
Metals and ions: Mg2+ (required) [Spinacia oleracea, Thermosynechococcus vestitus]
Activators (+): lauryl dimethylamine-N-oxide [Thermosynechococcus vestitus]; by reduction, both the alpha3beta3gammaredox complex and the purified CF1 show a 2.7fold activation [Thermosynechococcus vestitus]
Inhibitors (-): ADP [Spinacia oleracea]; ADP (inhibition of the enzyme causing pauses in the ATP synthesis or hydrolysis, reversible by lauryl dimethylamine-N-oxide) [Thermosynechococcus vestitus]
Function: metabolism (F1-ATPase is equipped with a special mechanism that prevents the wasteful reverse reaction, ATP hydrolysis, when there is insufficient proton motive force to drive ATP synthesis. Chloroplast F1-ATPase is subject to redox regulation, whereby ATP hydrolysis activity is regulated by formation and reduction of the disulfide bond located on the gamma-subunit, molecular mechanism, overview) [Spinacia oleracea]
Localisation: chloroplast [Spinacia oleracea]
Variants: construction of a chimeric F1 complex using cyanobacterial F1 from Thermosynechoccus elongatus, which mimics the regulatory properties of the chloroplast F1-ATPase introducing the regulatory element of spinach F1-ATPase gamma subunit, residues 187-210. The redox state of the gamma-subunit does not affect the ATP-binding rate to the catalytic site(s) and the torque for rotation. The long pauses caused by ADP inhibition are frequently observed in the oxidized state. The duration of continuous rotation is relatively shorter in the oxidized recombinant alpha3beta3gammaredox complex. The chimeric complex becomes biotinylated and shows higher stability for purification and assay experiments than the cyanobacterial wild-type, overview [Spinacia oleracea]; construction of a chimeric F1 complex using the cyanobacterial F1, which mimics the regulatory properties of the chloroplast F1-ATPase from Spinacia oleracea introducing the regulatory element of the higher plant F1-ATPase gamma subunit, residues187-210. The redox state of the gamma-subunit does not affect the ATP-binding rate to the catalytic site(s) and the torque for rotation. The long pauses caused by ADP inhibition are frequently observed in the oxidized state. The duration of continuous rotation is relatively shorter in the oxidized recombinant alpha3beta3gammaredox complex. The chimeric complex becomes biotinylated and shows higher stability for purification and assay experiments than the cyanobacterial wild-type, overview [Thermosynechococcus vestitus]
pH optimum: 7.5 (ATP hydrolysis assay at) [Spinacia oleracea, Thermosynechococcus vestitus]
Temperature optimum: 25 °C (ATP hydrolysis assay at) [Spinacia oleracea, Thermosynechococcus vestitus]
Cloning: expression of recombinant His-tagged chimeric alpha3beta3gammaredox complex [Spinacia oleracea, Thermosynechococcus vestitus]
Purification: recombinant His-tagged chimeric alpha3beta3gammaredox complex by nickel affinity chromatography and gel filtration [Spinacia oleracea, Thermosynechococcus vestitus]

Komoriya, Y.; Ariga, T.; Iino, R.; Imamura, H.; Okuno, D.; Noji, H. Principal role of the arginine finger in rotary catalysis of F1-ATPase (2012), J. Biol. Chem., 287, 15134-15142.
Organisms: Bacillus sp. (in: Bacteria), Bacillus sp. (in: Bacteria) PS3
KM: Michaelis-Menten kinetics of rotation [Bacillus sp. (in: Bacteria)]
Function: malfunction (lysine substitution of the alpha subunit catalytically critical Arg364 residue causes frequent pauses because of severe ADP inhibition, and a slight decrease in ATP binding rate) [Bacillus sp. (in: Bacteria)]; F1-ATPase is a water-soluble portion of the FoF1-ATP synthase and an ATP-driven rotary motor wherein the gamma-subunit rotates against the surrounding alpha3beta3 stator ring. The three catalytic sites of F1-ATPase reside on the interface of the alpha and beta subunits of the alpha3beta3 ring. While the catalytic residues predominantly reside on the beta subunit, the alpha subunit has one catalytically critical arginine at position 364, termed the arginine finger, with stereogeometric similarities with the arginine finger of G-protein-activating proteins. The principal role of the arginine finger is not to mediate cooperativity among the catalytic sites, but to enhance the rate of the ATP cleavage by stabilizing the transition state of ATP hydrolysis [Bacillus sp. (in: Bacteria)]
Variants: C193S (alpha(His6 at N terminus/C193S)3beta(His10 at N terminus)3gamma(S108C/I211C) mutant subcomplex of F1) [Bacillus sp. (in: Bacteria)]; C193S/R364K (alpha(His6 at N terminus/C193S/R364K)3beta(His10 at N terminus)3gamma(S108C/I211C) mutant subcomplex of F1) [Bacillus sp. (in: Bacteria)]; preparation of hybrid F1, alpha(C193S)3beta3gamma(S108C/I211C) subcomplex, of a hybrid F1 that carries a single alpha(R364K) subunit and 2 wild-type alpha subunits: F1(1 x alphaR364K), and of monomer alpha(His6 at N terminus/C193S/R364K) and of hybrid F1 containing one alpha(R364K), alpha(His6 at N terminus/C193S/R364K)alpha(C193S)2beta3gamma(S108C/I211C), termed F1(1xalphaR364K), the mutants are affected in rotation and hydrolysis activities, phenotypes, overview [Bacillus sp. (in: Bacteria)]; R364K (alpha-subunit catalytic arginine finger mutant, the mutant shows a 350fold longer catalytic pause than the wild-type enzyme, but highly unidirectional rotation with a coupling ratio of 3 ATPs/turn, the same as wild-type, suggesting that cooperative torque generation by the 3 beta-subunits is not impaired. The alphaR364K mutation causes severe ADP inhibition of TF1) [Bacillus sp. (in: Bacteria)]
Subunits: F1-ATPase is an ATP-driven rotary motor wherein the gamma-subunit rotates against the surrounding alpha3beta3 stator ring. The three catalytic sites of F1-ATPase reside on the interface of the alpha and beta subunits of the alpha3beta3 ring. While the catalytic residues predominantly reside on the beta subunit, the alpha subunit has one catalytically critical arginine, termed the arginine finger [Bacillus sp. (in: Bacteria)]
Cloning: expression of His-tagged enzyme mutants R364K, C193S, and C193S/R364K and of His-tagged hybrid mutants in Escherichia coli [Bacillus sp. (in: Bacteria)]

Li, L.; Carrie, C.; Nelson, C.; Whelan, J.; Millar, A.H. Accumulation of newly synthesised F1 in vivo in Arabidopsis mitochondria provides evidence for modular assembly of the plant F1Fo ATP synthase (2012), J. Biol. Chem., 287, 25749-25757.
Organisms: Arabidopsis thaliana
Function: evolution (the general structure and core subunits of the F1FO ATP synthase are highly conserved from bacteria to fungi, plants and animals); modular assembly of the F1Fo ATP synthase. F1 precursor proteins are imported and rapidly assembled into both apparently free F1 and F1FO ATP synthase in organello; physiological function (the hydrophilic F1 component catalyzes ATP formation and protrudes into the matrix, while the hydrophobic FO component channels protons through the membrane and anchors the entire complex to the mitochondrial inner membrane)
Localisation: mitochondrial membrane
Source tissue: cell culture
Subunits: modular assembly of the F1Fo ATP synthase. F1 is an intermediate of assembly of plant F1FO ATP synthase. The catalytic F1 subunit complex alpha3beta3 and FO components subunits (a, c, e, f, g, and A6L (or ATP8)) are connected by a central stalk (including F1 subunits gamma, delta and epsilon) and a peripheral stalk (including OSCP, subunit b, subunit d and F6)

Lapaille, M.; Escobar-Ramirez, A.; Degand, H.; Baurain, D.; Rodriguez-Salinas, E.; Coosemans, N.; Boutry, M.; Gonzalez-Halphen, D.; Remacle, C.; Cardol, P. Atypical subunit composition of the chlorophycean mitochondrial F1FO-ATP synthase and role of Asa7 protein in stability and oligomycin resistance of the enzyme (2010), Mol. Biol. Evol., 27, 1630-1644.
Organisms: Chlamydomonas reinhardtii, Chlorococcum ellipsoideum, Tetradesmus obliquus
Inhibitors (-): in vivo, Chlamydomonas reinhardtii cells are insensitive to oligomycins, which are potent inhibitors of proton translocation through the FO moiety. Subunit Asa7 plays a role in the sensitivity to oligomycin [Chlamydomonas reinhardtii]; in vivo, Chlamydomonas reinhardtii cells are insensitive to oligomycins, which are potent inhibitors of proton translocation through the FO moiety [Chlorococcum ellipsoideum, Tetradesmus obliquus]
Function: evolution (among eukaryotes, complex V from Chlamydomonadales algae (order of chlorophycean class) has an atypical subunit composition of its peripheral stator and dimerization module, with nine subunits of unknown evolutionary origin, i.e. Asa subunits. The loss of canonical components of the complex V stator happened at the root of chlorophycean lineage and is accompanied by the recruitment of novel polypeptides. Such a massive modification of complex V stator features might have conferred novel properties, including the stabilization of the enzyme dimeric form and the shielding of the proton channel) [Chlamydomonas reinhardtii]; evolution (among eukaryotes, complex V from Chlorococcales algae (order of chlorophycean class) has an atypical subunit composition of its peripheral stator and dimerization module, with nine subunits of unknown evolutionary origin, i.e. Asa subunits. The loss of canonical components of the complex V stator happened at the root of chlorophycean lineage and is accompanied by the recruitment of novel polypeptides. Such a massive modification of complex V stator features might have conferred novel properties, including the stabilization of the enzyme dimeric form and the shielding of the proton channel) [Chlorococcum ellipsoideum]; evolution (among eukaryotes, complex V from Sphaeropleales algae (order of chlorophycean class) has an atypical subunit composition of its peripheral stator and dimerization module, with nine subunits of unknown evolutionary origin, i.e. Asa subunits. The loss of canonical components of the complex V stator happened at the root of chlorophycean lineage and is accompanied by the recruitment of novel polypeptides. Such a massive modification of complex V stator features might have conferred novel properties, including the stabilization of the enzyme dimeric form and the shielding of the proton channel) [Tetradesmus obliquus]; malfunction (loss of Asa7 atypical subunit in Chlamydomonas reinhardtii leads to an unstable complex V and increased sensitivity to oligomycin impared to the wild-type) [Chlamydomonas reinhardtii]
Localisation: mitochondrial membrane [Chlamydomonas reinhardtii, Tetradesmus obliquus, Chlorococcum ellipsoideum]
Subunits: dimer (complex V exhibits an increased stability of its dimeric form) [Chlamydomonas reinhardtii, Tetradesmus obliquus, Chlorococcum ellipsoideum]
Cloning: phylogenetic analysis [Chlamydomonas reinhardtii, Tetradesmus obliquus, Chlorococcum ellipsoideum]

Watanabe, R.; Iino, R.; Noji, H. Phosphate release in F1-ATPase catalytic cycle follows ADP release (2010), Nat. Chem. Biol., 6, 814-820.
Organisms: Bacillus sp. (in: Bacteria), Bacillus sp. (in: Bacteria) PS3
Natural substrates and products: ATP + H2O + H+/in <=> ADP + phosphate + H+/out [Bacillus sp. (in: Bacteria), Bacillus sp. (in: Bacteria) PS3]
Substrates and products: ATP + H2O + H+/in <=> ADP + phosphate + H+/out (ATP hydrolysis is essentially reversible, implying that phosphate is released after the gamma rotation and ADP release, although extremely slow, phosphate release is found at the ATP hydrolysis angle as an uncoupling side reaction, affinity for phosphate is strongly angle dependent, selective ADP binding, overview. Models of phosphate release in chemomechanical coupling of F1) [Bacillus sp. (in: Bacteria), Bacillus sp. (in: Bacteria) PS3]; ATPgammaS + H2O + H+/in <=> ADP + thiophosphate + H+/out [Bacillus sp. (in: Bacteria), Bacillus sp. (in: Bacteria) PS3]
Metals and ions: Mg2+ (required) [Bacillus sp. (in: Bacteria)]
KM: kinetics relevant to ATP and ATPgammaS hydrolysis and synthesis and phosphate or thiophosphate release and binding, overview [Bacillus sp. (in: Bacteria)]
Function: physiological function (F1-ATPase is an ATP-driven rotary motor protein in which the gamma-subunit rotates against the catalytic stator ring) [Bacillus sp. (in: Bacteria)]
Variants: E190D (reversibility of ATPgammaS hydrolysis and synthesis on F1(betaE190D) , overview) [Bacillus sp. (in: Bacteria)]

Watanabe, R.; Okuno, D.; Sakakihara, S.; Shimabukuro, K.; Iino, R.; Yoshida, M.; Noji, H. Mechanical modulation of catalytic power on F1-ATPase (2012), Nat. Chem. Biol., 8, 86-92.
Organisms: Bacillus sp. (in: Bacteria), Bacillus sp. (in: Bacteria) PS3
Natural substrates and products: ATP + H2O + H+/in -> ADP + phosphate + H+/out [Bacillus sp. (in: Bacteria), Bacillus sp. (in: Bacteria) PS3]
Substrates and products: ATP + H2O + H+/in -> ADP + phosphate + H+/out (the rate enhancement induced by ATP binding upon rotation is greater than that brought about by hydrolysis, suggesting that the ATP binding step contributes more to torque generation than does the hydrolysis step) [Bacillus sp. (in: Bacteria), Bacillus sp. (in: Bacteria) PS3]; GTP + H2O + H+/in -> GDP + phosphate + H+/out (3.3fold slower reaction compared to ATP hydrolysis) [Bacillus sp. (in: Bacteria), Bacillus sp. (in: Bacteria) PS3]; angle dependence of ATP or GTP binding and of hydrolysis, overview. Modulation of the high reversibility of mechanochemical coupling, the kinetics and chemical equilibrium of the individual reaction steps comprising ATP hydrolysis on F1 inevitably in response to the gamma rotation [Bacillus sp. (in: Bacteria), Bacillus sp. (in: Bacteria) PS3]
Inhibitors (-): ADP (F1 strongly binds ADP lapsing into ADP inhibition, which pauses the rotation) [Bacillus sp. (in: Bacteria)]
KM: molecular basis of positive cooperativity among three catalytic sites, acceleration of the ATP docking process occurs via thermally agitated conformational fluctuations, overview. Rate constants of ATP binding and hydrolysis are determined as functions of the rotary angle [Bacillus sp. (in: Bacteria)]

Rees, D.M.; Montgomery, M.G.; Leslie, A.G.; Walker, J.E. Structural evidence of a new catalytic intermediate in the pathway of ATP hydrolysis by F1-ATPase from bovine heart mitochondria (2012), Proc. Natl. Acad. Sci. USA, 109, 11139-11143.
Organisms: Bos taurus
Natural substrates and products: ATP + H2O + H+/in -> ADP + phosphate + H+/out
Substrates and products: ATP + H2O + H+/in -> ADP + phosphate + H+/out (catalytic mechanism of F1-ATPase by structure-function relationship analysis, overview. During hydrolysis of ATP, the rotor turns counterclockwise as viewed from the membrane domain of the intact enzyme in 120 degree steps. Because the rotor is asymmetric, at any moment the three catalytic sites are at different points in the catalytic cycle. One site is devoid of nucleotide and represents a state that has released the products of ATP hydrolysis. A second site has bound the substrate, magnesium. ATP, in a precatalytic state, and in the third site, the substrate is about to undergo hydrolysis)
Metals and ions: Mg2+ (required)
Inhibitors (-): ADP
Localisation: mitochondrial membrane
Source tissue: heart
Subunits: structure analysis of conformations of the betaE-, betaTP- and betaDP-subunits in ground-state structure of F1-ATPase, catalytic sites and conformational changes, overview
Crystal structure: purified mitochondrial membrane F1-ATPase in complex with ADP and Mg2+, 10 mg/ml protein in solution containing 200 mM Tris-DCl, pH 7.2, 400 mM NaCl, and 1 mM ADP, and prepared with D2O, mixed with precipitation solution containing 100 mM Tris-DCl, pH 7.2, 400 mM NaCl, 4 mM MgCl2, 1 mM ADP, and 14% w/v PEG 6000, followed by dialysis against 3 mL of buffer consisting of 100 mM Tris-DCl, pH 8.2, 400 mM NaCl, 4 mM MgCl2, 1 mM ADP, 5 mM phosphorous acid, and 9% w/v PEG 6000 adding PEG is 0.25% steps, room temperature, 1-4 weeks, X-ray diffraction structure determination and analysis at 2.6 A resolution, molecular replacement and modeling

Gorai, T.; Goto, H.; Noda, T.; Watanabe, T.; Kozuka-Hata, H.; Oyama, M.; Takano, R.; Neumann, G.; Watanabe, S.; Kawaoka, Y. F1Fo-ATPase, F-type proton-translocating ATPase, at the plasma membrane is critical for efficient influenza virus budding (2012), Proc. Natl. Acad. Sci. USA, 109, 4615-4620.
Organisms: Homo sapiens
Natural substrates and products: ATP + H2O + H+/in -> ADP + phosphate + H+/out
Function: malfunction (the siRNA-mediated downregulation of the beta subunit of the F1Fo-ATPase reduces influenza virion formation and virus growth in cell culture); malfunction (virion formation/Budding of Influenza virus particles is reduced in F1beta-depleted cells); physiological function (efficient influenza virion formation requires the ATPase activity of F1Fo-ATPase. Plasma membrane-associated, but not mitochondrial, F1Fo-ATPase, is important for influenza virion formation and budding, and release from cells)
Localisation: plasma membrane (F1beta is present at the bottom ege of budding virions at the plasma membrane)
Source tissue: HEK-293 cell
Variants: K212Q (site-directed mutagenesis for generation of mutation F1betaK212Q); siRNA-mediated downregulation of the beta subunit of the F1Fo-ATPase
Cloning: expression of C-terminally c-Myc-tagged wild-type F1b eta or F1betaK212Q mutants in HEK-293 cells

Maegawa, Y.; Morita, H.; Yao, M.; Watanabe, N.; Tanaka, I. Crystallization and preliminary X-ray diffraction study of the catalytic subunit of archaeal H+-transporting ATP synthase from Pyrococcus horikoshii OT3 (2004), Acta Crystallogr. Sect. D, 60, 1484-1486.
Organisms: Pyrococcus horikoshii, Pyrococcus horikoshii OT-3
Molecular weight: 66000 Da (subunit A, gel filtration) [Pyrococcus horikoshii]
Crystal structure: the catalytic subunit A of the archaeal-type H+-ATPase is crystallized by hanging-drop vapour-diffusion method with 2-methyl-2,4-pentanediol as a precipitant. X-ray intensity data are collected to 2.55 A resolution. The crystals belong to the tetragonal space group P4(1)2(1)2 or P4(3)2(1)2, with unit-cell parameters a = b = 128.0, c = 104.7 A, and contain one molecule per asymmetric unit [Pyrococcus horikoshii]
Cloning: the catalytic subunit A of the archaeal-type H+-ATPase is cloned and expressed in Escherichia coli [Pyrococcus horikoshii]

Maegawa, Y.; Morita, H.; Iyaguchi, D.; Yao, M.; Watanabe, N.; Tanaka, I. Structure of the catalytic nucleotide-binding subunit A of A-type ATP synthase from Pyrococcus horikoshii reveals a novel domain related to the peripheral stalk (2006), Acta Crystallogr. Sect. D, 62, 483-488.
Organisms: Pyrococcus horikoshii, Pyrococcus horikoshii OT-3
Crystal structure: X-ray structure of the catalytic nucleotide-binding subunit A of an A(1)-ATPase is described and determined at 2.55 A resolution [Pyrococcus horikoshii]

Lokanath, N.K.; Ukita, Y.; Sugahara, M.; Kunishima, N. Purification, crystallization and preliminary crystallographic analysis of the vacuole-type ATPase subunit E from Pyrococcus horikoshii OT3 (2005), Acta Crystallogr. Sect. F, 61, 56-58.
Organisms: Pyrococcus horikoshii, Pyrococcus horikoshii OT-3
Natural substrates and products: ATP + H2O + H+/in -> ADP + phosphate + H+/out [Pyrococcus horikoshii, Pyrococcus horikoshii OT-3]
Molecular weight: 22880 Da (calculated from sequence) [Pyrococcus horikoshii]
Crystal structure: crystallographic analysis of subunit E, microbatch method using PEG 4000 as a precipitant [Pyrococcus horikoshii]
Cloning: overexpressed in Escherichia coli [Pyrococcus horikoshii]

Steinert, K.; Wagner, V.; Kroth-Pancic, P.G.; Bickel-Sandkötter, S. Characterization and subunit structure of the ATP synthase of the halophilic archaeon Haloferax volcanii and organization of the ATP synthase genes (1997), J. Biol. Chem., 272, 6261-6269.
Organisms: Haloferax volcanii, Haloferax volcanii WR 340
Natural substrates and products: ADP + phosphate + H+/out <=> ATP + H2O + H+/in (the enzyme synthesizes ATP at the expense of a proton gradient) [Haloferax volcanii, Haloferax volcanii WR 340]
Substrates and products: ADP + phosphate + H+/out <=> ATP + H2O + H+/in [Haloferax volcanii, Haloferax volcanii WR 340]
Metals and ions: KCl (like ATP hydrolysis, ATP synthesis can be performed in 1.75 mol/l KCl instead of NaCl) [Haloferax volcanii]; Mg2+ (in contrast to the ATP hydrolysis reaction, where Mn2+ and Mg2+ can be used almost equally, the ATP synthesis reaction strictly depends on Mg2+. Mn2+ can replace Mg2+, but with a dramatic loss of activity) [Haloferax volcanii]; Mn2+ (in contrast to the ATP hydrolysis reaction, where Mn2+ and Mg2+ can be used almost equally, the ATP synthesis reaction strictly depends on Mg2+. Mn2+ can replace Mg2+, but with a dramatic loss of activity) [Haloferax volcanii]; NaCl (like ATP hydrolysis, ATP synthesis can be performed in 1.75 mol/l KCl instead of NaCl) [Haloferax volcanii]
Inhibitors (-): the ATP synthase activity is inhibited neither by the F-ATPase inhibitors 7-chloro-4-nitrobenzo-2-oxa-1,3-diazole (up to 1 mM) and phlorizin (up to 2 mM) nor by the V-ATPase inhibitor bafilomycin (0.1 mM) [Haloferax volcanii]; N,N'-dicyclohexylcarbodiimide (incubation of the membranes overnight at 4°C in the presence of 1 mM N,N'-dicyclohexylcarbodiimide results in a residual activity of 18% of the ATP synthesis rate measured with vesicles that are stored under the same conditions without N,N'-dicyclohexylcarbodiimide. Lower concentrations of N,N'-dicyclohexylcarbodiimide and short incubation times have only negligible effects) [Haloferax volcanii]; N-ethylmaleimide (a potent V-ATPase inhibitor, causes only a 5–10% loss of activity if the vesicles are preincubated for 2 h and a concentration of 10 mM is employed) [Haloferax volcanii]; nigericin (50% inhibition at 4 mM) [Haloferax volcanii]; p-Trifluoromethoxyphenylhydrazone (diminishes ATP synthesis very effectively at 200 mM) [Haloferax volcanii]
KM: 0.57 mM for ADP (pH 9.0, 40°C) [Haloferax volcanii]
Specific activity: 0.0071 µmol/min/mg (pH 9.0, 40°C, ATP synthesis in presence of Mn2+) [Haloferax volcanii]; 0.0182 µmol/min/mg (pH 9.0, 40°C, ATP synthesis in presence of Mg2+) [Haloferax volcanii]; 0.0314 µmol/min/mg (pH 9.0, 40°C, ATP hydrolysis, purified enzyme) [Haloferax volcanii]
Subunits: the calculated molecular masses of the deduced gene products are 22.0 kDa (subunit D), 38.7 kDa (subunit C), 11.6 kDa (subunit E), 52.0 kDa (subunit B), and 64.5 kDa (subunit A). The described operon contains genes in the order D, C, E, B, and A. It contains no gene for the hydrophobic, so-called proteolipid (subunit c, the proton-conducting subunit of the A0 part). This subunit is isolated and purified its molecular mass as deduced by SDS-polyacrylamide gel electrophoresis is 9.7 kDa [Haloferax volcanii]; x * 70000 (subunit A) + x * 55000 (subunit B), + x * 37000 (subunit C) + x * 12000 (subunit E) + x * 9700 (subunit c), SDS-PAGE [Haloferax volcanii]
Molecular weight: 9700 Da (x * 70000 (subunit A) + x * 55000 (subunit B), + x * 37000 (subunit C) + x * 12000 (subunit E) + x * 9700 (subunit c), SDS-PAGE) [Haloferax volcanii]; 12000 Da (x * 70000 (subunit A) + x * 55000 (subunit B), + x * 37000 (subunit C) + x * 12000 (subunit E) + x * 9700 (subunit c), SDS-PAGE) [Haloferax volcanii]; 37000 Da (x * 70000 (subunit A) + x * 55000 (subunit B), + x * 37000 (subunit C) + x * 12000 (subunit E) + x * 9700 (subunit c), SDS-PAGE) [Haloferax volcanii]; 55000 Da (x * 70000 (subunit A) + x * 55000 (subunit B), + x * 37000 (subunit C) + x * 12000 (subunit E) + x * 9700 (subunit c), SDS-PAGE) [Haloferax volcanii]; 70000 Da (x * 70000 (subunit A) + x * 55000 (subunit B), + x * 37000 (subunit C) + x * 12000 (subunit E) + x * 9700 (subunit c), SDS-PAGE) [Haloferax volcanii]
pH optimum: 9 (ATP synthesis in washed membranes of Haloferax volcanii) [Haloferax volcanii]
pH range: 10 (ATP synthesis in washed membranes of Haloferax volcanii, 75% of the optimal activity) [Haloferax volcanii]
Temperature optimum: 60 °C (ATP synthesis in washed membranes of Haloferax volcanii) [Haloferax volcanii]
Temperature range: 25-70 °C (ATP synthesis in washed membranes of Haloferax volcanii, 25°C: 10% of the optimal activity, 30°C: 30% of the optimal activity) [Haloferax volcanii]

Gloger, C.; Born, A.K.; Antosch, M.; Müller, V. The a subunit of the A1AO ATP synthase of Methanosarcina mazei Gö1 contains two conserved arginine residues that are crucial for ATP synthesis (2015), Biochim. Biophys. Acta, 1847, 505-513.
Organisms: Methanosarcina mazei, Methanosarcina mazei DSM 3647
Natural substrates and products: ATP + H2O + H+/in -> ADP + phosphate + H+/out [Methanosarcina mazei, Methanosarcina mazei DSM 3647]
Substrates and products: ATP + H2O + H+/in -> ADP + phosphate + H+/out (the function of the ATP synthase is analyzed in an inverted membrane vesicle system of Escherichia coli DK8) [Methanosarcina mazei, Methanosarcina mazei DSM 3647]
Variants: R563A (mutation in the a subunit leads to total loss of ATP synthesis activity) [Methanosarcina mazei]; R563A/R625A (mutation in the a subunit leads to total loss of ATP synthesis activity) [Methanosarcina mazei]; R563K (mutation in the a subunit leads to total loss of ATP synthesis activity) [Methanosarcina mazei]; R563K/R625K (mutation in the a subunit leads to total loss of ATP synthesis activity) [Methanosarcina mazei]; R625A (mutation in the a subunit leads to total loss of ATP synthesis activity) [Methanosarcina mazei]; R625K (mutation in the a subunit, almost 50% of the ATP synthesis activity is retained compared to the wild type enzyme) [Methanosarcina mazei]
Cloning: A1AO ATP synthase is functionally produced in the F1FO ATP synthase-negative strain Escherichia coli DK8 [Methanosarcina mazei]

Salcedo, G.; Cano-Sanchez, P.; de Gomez-Puyou, M.T.; Velazquez-Campoy, A.; Garcia-Hernandez, E. Isolated noncatalytic and catalytic subunits of F1-ATPase exhibit similar, albeit not identical, energetic strategies for recognizing adenosine nucleotides (2014), Biochim. Biophys. Acta, 1837, 44-50.
Organisms: Bos taurus
Natural substrates and products: ATP + H2O + H+/in -> ADP + phosphate + H+/out

Ito, Y.; Ikeguchi, M. Mechanism of the alphabeta conformational change in F1-ATPase after ATP hydrolysis: free-energy simulations (2015), Biophys. J., 108, 85-97.
Organisms: Bos taurus, Homo sapiens
Natural substrates and products: ATP + H2O + H+/in -> ADP + phosphate + H+/out [Homo sapiens, Bos taurus]

La, T.; Clark-Walker, G.D.; Wang, X.; Wilkens, S.; Chen, X.J. Mutations on the N-terminal edge of the DELSEED loop in either the alpha or beta subunit of the mitochondrial F1-ATPase enhance ATP hydrolysis in the absence of the central gamma rotor (2013), Eukaryot. Cell, 12, 1451-1461.
Organisms: Kluyveromyces lactis, Kluyveromyces lactis PM6-7A
Natural substrates and products: ATP + H2O + H+/in -> ADP + phosphate + H+/out [Kluyveromyces lactis, Kluyveromyces lactis PM6-7A]
Variants: F446I (the mutation in the alpha subunit suppresses cell death by the loss of mitochondrial DNA in a Kluyveromyces lactis mutant lacking the gamma rotor subunit) [Kluyveromyces lactis]; G419D (the mutation in the beta subunit suppresses cell death by the loss of mitochondrial DNA in a Kluyveromyces lactis mutant lacking the gamma rotor subunit) [Kluyveromyces lactis]
Cloning: mutant enzymes are expressed in Kluyveromyces lactis mutant lacking the gamma rotor [Kluyveromyces lactis]
Purification: nickel affinity column chromatography and gel filtration [Kluyveromyces lactis]

Shirakihara, Y.; Shiratori, A.; Tanikawa, H.; Nakasako, M.; Yoshida, M.; Suzuki, T. Structure of a thermophilic F1-ATPase inhibited by an epsilon-subunit: deeper insight into the epsilin-inhibition mechanism (2015), FEBS J., 282, 2895-2913.
Organisms: Escherichia coli
Natural substrates and products: ATP + H2O + H+/in -> ADP + phosphate + H+/out
Crystal structure: sitting drop vapor diffusion method, using 14-16% (w/v) poly(ethyleneglycol) 6000, 0.2 M sodium chloride, 0.05 M Tris-sulfate buffer (pH 8.0), 5 mM CyDTA and 10% (v/v) ethylene glycol
Cloning: His-tagged enzyme is expressed in FoF1-deficient Escherichia coli B834(DE)cells
Purification: Ni-NTA column chromatography, DEAE Toyopearl column chromatography, and phenyl-Toyopearl column chromatography

Terashima, H.; Terauchi, T.; Ihara, K.; Nishioka, N.; Kojima, S.; Homma, M. Mutation in the a-subunit of F(1)F(O)-ATPase causes an increased motility phenotype through the sodium-driven flagella of Vibrio (2013), J. Biochem., 154, 177-184.
Organisms: Vibrio alginolyticus
Function: physiological function (ATP synthase subunit a deletion results in an increased motility phenotype. The amount of membrane-bound ATPase is reduced in the mutants. Deletion or mutation confers faster motility in low concentrations of sodium than in the parental strain and this phenotype is suppressed in the presence of KCN)

Sunamura, E.; Konno, H.; Imashimizu, M.; Mochimaru, M.; Hisabori, T. A conformational change of the gamma subunit indirectly regulates the activity of cyanobacterial F1-ATPase (2012), J. Biol. Chem., 287, 38695-38704.
Organisms: Thermosynechococcus vestitus
Natural substrates and products: ATP + H2O + H+/in -> ADP + phosphate + H+/out
Inhibitors (-): ADP; the epsilon subunit of the enzyme inhibits ATP hydrolysis activity, while the global conformational change of the gamma subunit indirectly regulates complex activity by changing both ADP inhibition and epsilon inhibition
Variants: A28C/L267C (the mutant shows strongly reduced activity compared to the wild type enzyme); A35C/A264C (the mutant shows increased ATP hydrolysis activity compared to the wild type enzyme); V32C/A268C (the mutant shows by about 4fold increased ATP hydrolysis activity compared to the wild type enzyme); V39C/A264C (the mutant shows by about 2.5fold increased ATP hydrolysis activity compared to the wild type enzyme); V39C/A264C (the mutant shows greatly increased ATP hydrolysis activity compared to the wild type enzyme)
Cloning: expressed in Escherichia coli BL21(DE3) cells
Purification: ammonium sulfate precipitation and Superdex 200 gel filtration

Enzyme: EC 7.1.2.2: H+-transporting two-sector ATPase.
Kim 2011, Names used: F1-ATP synthase [Spinacia oleracea, Thermosynechococcus vestitus]; F1-ATPase [Spinacia oleracea, Thermosynechococcus vestitus]
Komoriya 2012, Names used: F1-ATPase [Bacillus sp. (in: Bacteria)]
Li 2012, Protein: At1g51650 (Q96253) (epsilon-subunit)
Li 2012, Names used: F1Fo ATP synthase
Lapaille 2010, Protein: cw15 arg7-8 mt+ mutant [Chlamydomonas reinhardtii]
Lapaille 2010, Names used: complex V [Chlamydomonas reinhardtii, Tetradesmus obliquus, Chlorococcum ellipsoideum]; mitochondrial F1Fo-ATP synthase [Chlamydomonas reinhardtii, Tetradesmus obliquus, Chlorococcum ellipsoideum]
Watanabe 2010, Names used: F1-ATPase [Bacillus sp. (in: Bacteria)]
Watanabe 2012, Names used: F1 [Bacillus sp. (in: Bacteria)]; F1-ATPase [Bacillus sp. (in: Bacteria)]; rotary molecular motor [Bacillus sp. (in: Bacteria)]
Rees 2012, Protein: ATP5F1A (P19483)
Rees 2012, Names used: F1-ATPase
Gorai 2012, Names used: F-type proton-translocating ATPase; F1FO-ATPase
Maegawa 2004, Protein: atpA (O57728) (catalytic subunit A) [Pyrococcus horikoshii, Pyrococcus horikoshii OT-3]
Maegawa 2004, Names used: H+-ATPase [Pyrococcus horikoshii]; H+-transporting ATP synthase [Pyrococcus horikoshii]
Maegawa 2006, Protein: atpA (O57728) (catalytic subunit A) [Pyrococcus horikoshii, Pyrococcus horikoshii OT-3]
Maegawa 2006, Names used: A-ATPase [Pyrococcus horikoshii]; H(+)-transporting ATP synthase [Pyrococcus horikoshii]
Lokanath 2005, Protein: atpE (O57724) [Pyrococcus horikoshii, Pyrococcus horikoshii OT-3]
Lokanath 2005, Names used: V-ATPase [Pyrococcus horikoshii]
Gloger 2015, Names used: A1AO ATP synthase [Methanosarcina mazei]
Salcedo 2014, Names used: F1-ATPase
Ito 2015, Names used: F1-ATPase [Homo sapiens, Bos taurus]
La 2013, Names used: F1-ATPase [Kluyveromyces lactis]
Shirakihara 2015, Protein: atpA (P0ABB0), atpD (P0ABB4), atpG (P0ABA6), atpC (P0A6E6) (alpha, beta, gamma, and epsilon subunits)
Shirakihara 2015, Names used: F1-ATPase (catalytic sector in FoF1-ATP synthase)
Terashima 2013, Protein: atpB (P12984) (ATP synthase subunit a)
Terashima 2013, Names used: atpB; uncB
Sunamura 2012, Names used: F1-ATPase